MetaCyc pathway class: Brassinosteroid Biosynthesis

ModelSEED biochemistry holds 71 reactions in this class.

Broader classes: Plant Hormone Biosynthesis; Hormone Biosynthesis

Pathways whose reactions all fall in this class (2):
- brassinosteroid biosynthesis I (44 reactions)
- brassinosteroid biosynthesis II (41 reactions)